stk25b (ZFIN:ZDB-GENE-040426-2537)
Organism: Danio rerio
Type: Gene Ontology causal activity model

Annotated activities:
- stk25b acts causally upstream of or within blood vessel morphogenesis [PMID 22182521]
- stk25b acts causally upstream of or within heart development [PMID 20592472]